all-trans-retinol + hexadecanoyl-CoA = all-trans-retinyl hexadecanoate + CoA
Rhea reaction RHEA:38175

Left side:
- all-trans-retinol: CHEBI:17336; formula C20H30O, charge 0; SMILES CC1=C(/C=C/C(C)=C/C=C/C(C)=C/CO)C(C)(C)CCC1
- hexadecanoyl-CoA [palmitoyl-CoA(4−)]: CHEBI:57379; formula C37H62N7O17P3S, charge -4; SMILES CCCCCCCCCCCCCCCC(=O)SCCNC(=O)CCNC(=O)[C@H](O)C(C)(C)COP(=O)([O-])OP(=O)([O-])OC[C@H]1O[C@@H](n2cnc3c(N)ncnc32)[C@H](O)[C@@H]1OP(=O)([O-])[O-]
Right side:
- all-trans-retinyl hexadecanoate [all-trans-retinyl palmitate]: CHEBI:17616; formula C36H60O2, charge 0; SMILES CCCCCCCCCCCCCCCC(=O)OC/C=C(C)/C=C/C=C(C)/C=C/C1=C(C)CCCC1(C)C
- CoA [coenzyme A(4−)]: CHEBI:57287; formula C21H32N7O16P3S, charge -4; SMILES CC(C)(COP(=O)([O-])OP(=O)([O-])OC[C@H]1O[C@@H](n2cnc3c(N)ncnc32)[C@H](O)[C@@H]1OP(=O)([O-])[O-])[C@@H](O)C(=O)NCCC(=O)NCCS
Reaction SMILES (left to right): CC1=C(/C=C/C(C)=C/C=C/C(C)=C/CO)C(C)(C)CCC1.CCCCCCCCCCCCCCCC(=O)SCCNC(=O)CCNC(=O)[C@H](O)C(C)(C)COP(=O)([O-])OP(=O)([O-])OC[C@H]1O[C@@H](N2C=NC3=C2N=CN=C3N)[C@H](O)[C@@H]1OP(=O)([O-])[O-]>>CCCCCCCCCCCCCCCC(=O)OC/C=C(C)/C=C/C=C(C)/C=C/C1=C(C)CCCC1(C)C.CC(C)(COP(=O)([O-])OP(=O)([O-])OC[C@H]1O[C@@H](N2C=NC3=C2N=CN=C3N)[C@H](O)[C@@H]1OP(=O)([O-])[O-])[C@@H](O)C(=O)NCCC(=O)NCCS
Status: approved, chemically balanced.
Gene Ontology function: GO:0050252 retinol O-fatty-acyltransferase activity
Cross-references: Reactome R-HSA-8848585.4
Specific form of: all-trans-retinol + an acyl-CoA = an all-trans-retinyl ester + CoA (RHEA:11488)

Enzymes curated in Swiss-Prot (18 proteins, 9 organisms):
- Homo sapiens (Human): DGAT1, Diacylglycerol O-acyltransferase 1 (O75907; physiological direction left-to-right; experimental; PMID:16214399); PNPLA4, Patatin-like phospholipase domain-containing protein 4 (P41247; physiological direction left-to-right; experimental; PMID:15955102); AWAT2, Acyl-CoA wax alcohol acyltransferase 2 (Q6E213; physiological direction left-to-right; experimental; PMID:16106050, PMID:24799687); MOGAT3, 2-acylglycerol O-acyltransferase 3 (Q86VF5; physiological direction left-to-right; experimental; PMID:16214399); DGAT2, Diacylglycerol O-acyltransferase 2 (Q96PD7; physiological direction left-to-right; experimental; PMID:16214399)
- Mus musculus (Mouse): Awat2, Acyl-CoA wax alcohol acyltransferase 2 (Q6E1M8; physiological direction left-to-right; by similarity); Dgat2, Diacylglycerol O-acyltransferase 2 (Q9DCV3; physiological direction left-to-right; by similarity); Dgat1, Diacylglycerol O-acyltransferase 1 (Q9Z2A7; physiological direction left-to-right; experimental; PMID:15834126, PMID:16106050)
- Bos taurus (Bovine): DGAT2, Diacylglycerol O-acyltransferase 2 (Q70VZ8; physiological direction left-to-right; by similarity); DGAT1, Diacylglycerol O-acyltransferase 1 (Q8MK44; physiological direction left-to-right; by similarity)
- Chlorocebus aethiops (Green monkey) (Cercopithecus aethiops): DGAT1, Diacylglycerol O-acyltransferase 1 (Q9GMF1; physiological direction left-to-right; by similarity)
- Danio rerio (Zebrafish) (Brachydanio rerio): dgat2, Diacylglycerol O-acyltransferase 2 (Q4V9F0; physiological direction left-to-right; by similarity)
- Dictyostelium discoideum (Social amoeba): dgat2, Diacylglycerol O-acyltransferase 2 (Q54GC1; physiological direction left-to-right; by similarity); dgat1, Diacylglycerol O-acyltransferase 1 (Q55BH9; physiological direction left-to-right; by similarity)
- Rattus norvegicus (Rat): Dgat2, Diacylglycerol O-acyltransferase 2 (Q5FVP8; physiological direction left-to-right; by similarity); Dgat1, Diacylglycerol O-acyltransferase 1 (Q9ERM3; physiological direction left-to-right; by similarity)
- Xenopus laevis (African clawed frog): dgat2, Diacylglycerol O-acyltransferase 2 (Q6PAZ3; physiological direction left-to-right; by similarity)
- Xenopus tropicalis (Western clawed frog) (Silurana tropicalis): dgat2, Diacylglycerol O-acyltransferase 2 (Q6P342; physiological direction left-to-right; by similarity)

Literature: PMID:16214399, PMID:15955102, PMID:15834126, PMID:16106050
